Organism: Pseudomonas aeruginosa PAO1
Source: PAMDB

## Proteins
Aspartate ammonia-lyase (aspA, PA5429); Arginine:Pyruvate Transaminas, AruH ASPAT (aruH, PA4976); L-asparaginase 1 (ansA, PA2253); probable asparagine synthetase (PA2084)

## Metabolites
Hydrogen ion; ATP; AMP; Water; Ammonium; diphosphate; oxaloacetate; fumarate; L-Asparagine; L-aspartate; alpha-Ketoglutarate; L-glutamate

Pathway: superpathway of L-aspartate and L-asparagine biosynthesis (ASPASN-PWY)